MNXR186315: reaction in the MetaNetX namespace

Reaction: Reduced flavin (MNXM728242) + L-tetrahomomethionine (MNXM730745) + O2 (MNXM735438) = Flavin (MNXM729101) + N-hydroxy-L-tetrahomomethionine (MNXM736767) + H2O (WATER)
Not balanced or not checked.
Compounds:
- Reduced flavin (MNXM728242; seedM:cpd21035), C12H11N4O2*, charge 0, SMILES [*]N1C2=CC(C)=C(C)C=C2NC2C(=O)NC(=O)N=C21
- L-tetrahomomethionine (MNXM730745; chebi:134634), C9H19NO2S, charge 0, SMILES CSCCCCCC[C@H]([NH3+])C(=O)[O-]
- O2 (MNXM735438; chebi:15379), O2, charge 0, SMILES O=O
- Flavin (MNXM729101; seedM:cpd11630), C12H9N4O2*, charge 0, SMILES [*]N1C2=CC(C)=C(C)C=C2N=C2C(=O)NC(=O)N=C21
- N-hydroxy-L-tetrahomomethionine (MNXM736767; chebi:134668), C9H18NO3S, charge -1, SMILES CSCCCCCC[C@H](NO)C(=O)[O-]
- H2O (WATER; mnx:WATER), H2O, charge 0, SMILES [H]O[H]

The same reaction in each source database:
- ModelSEED rxn45462: O2 + Tetrahomomethionine + Reduced flavin = H2O + 2 H+ + Flavin + N-hydroxy-tetrahomomethionine
